Transcription factor: POLR1A (RNA polymerase I subunit A)
Species: Homo sapiens
Database: TRRUST v2
Content: regulatory links found by sentence-based text mining and checked by hand

Repressed targets (1):
- E2F1 (E2F transcription factor 1): PMID 21878508
